Curated chemical-gene interactions, Comparative Toxicogenomics Database
Organism: Danio rerio

The compound results in increased expression of mRNA:
- atf4a, ddit3, eif2ak3, eif2s1a, ern1, hsp90b1, hspa5, xbp1 (PMID 30592132)
- cyp19a1b, esr1, esr2b, tbx20, tbx5a, vtg1 (PMID 30657620)

The compound results in decreased expression of mRNA:
- tbx1 (PMID 30657620)

Interactions in context:
- [the compound co-treated with bisphenol A] results in decreased expression of CYP19A1B mRNA (PMID 23524099)
- [the compound co-treated with Estradiol] results in increased expression of CYP19A1B mRNA (PMID 23524099)
- the compound inhibits the reaction [bisphenol A results in increased expression of CYP19A1B mRNA] (PMID 22006313)
- the compound promotes the reaction [Estradiol results in increased expression of CYP19A1B mRNA] (PMID 22006313)

Effects on cell and tissue processes:
- the compound results in decreased hatching, in Embryo, Nonmammalian (PMID 30657620)
- the compound results in increased lipid droplet formation, in Liver (PMID 30592132)
- the compound results in increased negative regulation of heart rate, in Heart (PMID 30657620)
- the compound results in increased negative regulation of multicellular organism growth, in Body Regions (PMID 30657620)
- the compound results in increased positive regulation of IRE1-mediated unfolded protein response, in Liver (PMID 30592132)
- the compound results in increased positive regulation of IRE1-mediated unfolded protein response, in Embryo, Nonmammalian (PMID 30592132)
- the compound results in increased positive regulation of PERK-mediated unfolded protein response, in Embryo, Nonmammalian (PMID 30592132)
- the compound results in increased positive regulation of PERK-mediated unfolded protein response, in Liver (PMID 30592132)

Compound: triclocarban (MeSH C009540)
